Organism: Rattus norvegicus
Source: PhosphoSitePlus regulatory sites

Modified sites with a known effect (1):
- S444 phosphorylation: RTSTAPSsPGVDSVP | process: cytoskeletal reorganization | note: mutation of site to alanine increases dendrite branching | PMID 19054758

Protein: Ctnnd2 (catenin delta 2)
Protein type: Actin-binding; Motility/polarity/chemotaxis
UniProt: NP_001258431
